Organism: Saccharomyces cerevisiae S288C
EC: 2.1.1.35
General function: Involved in RNA methyltransferase activity
Specific function: Catalyzes the formation of 5-methyl-uridine at position 54 (M-5-U54) in all tRNA. May also have a role in tRNA stabilization or maturation

## Metabolites
S-Adenosylhomocysteine; S-Adenosylmethionine; S-Adenosyl-L-methionine

## Gene Ontology
Function: transferase activity, transferring one-carbon groups; methyltransferase activity; RNA methyltransferase activity; catalytic activity; transferase activity
Process: cellular macromolecule metabolic process; RNA metabolic process; RNA processing; metabolic process; macromolecule metabolic process

## References
PMID 8256523, PMID 10864043, PMID 8196765, PMID 1408836, PMID 12844361, PMID 12003492, PMID 17330950, PMID 17287358, PMID 17563356, PMID 18407956

Protein: tRNA (uracil-5-)-methyltransferase (TRM2, YKR056W, UniProt P33753); also called Transfer RNA methyltransferase 2, tRNA(M-5-U54)-methyltransferase